Organism: Lachnoclostridium phytofermentans (strain ATCC 700394 / DSM 18823 / ISDg) (Clostridium phytofermentans)

Sub-pathway: L-tryptophan from chorismate
Step 2 of 5: Anthranilate phosphoribosyltransferase, gene trpD (Cphy_3846), UniProt A9KL44, EC 2.4.2.18
  N-(5-phospho-beta-D-ribosyl)anthranilate + diphosphate = 5-phospho-alpha-D-ribose 1-diphosphate + anthranilate [RHEA:11768]
  Cofactors: Mg(2+)
  Evidence for the pathway: by sequence model
Step 3 of 5: N-(5'-phosphoribosyl)anthranilate isomerase, gene trpF (Cphy_3844), UniProt A9KL42, EC 5.3.1.24
  N-(5-phospho-beta-D-ribosyl)anthranilate = 1-(2-carboxyphenylamino)-1-deoxy-D-ribulose 5-phosphate [RHEA:21540]
  Evidence for the pathway: by sequence model
Step 4 of 5: Indole-3-glycerol phosphate synthase, gene trpC (Cphy_3845), UniProt A9KL43, EC 4.1.1.48
  1-(2-carboxyphenylamino)-1-deoxy-D-ribulose 5-phosphate + H(+) = (1S,2R)-1-C-(indol-3-yl)glycerol 3-phosphate + CO2 + H2O [RHEA:23476]
  Evidence for the pathway: by sequence model

Pathway: L-tryptophan biosynthesis (amino-acid biosynthesis) in Lachnoclostridium phytofermentans (strain ATCC 700394 / DSM 18823 / ISDg) (Clostridium phytofermentans).
